Causal activity model. Organism: Danio rerio.

1. activity of folr [PMID 34099692]
   is causally upstream of or within type B pancreatic cell differentiation [PMID 34099692]
2. activity of folr [PMID 34099692]
   is causally upstream of or within type B pancreatic cell proliferation [PMID 34099692]

Gene products: folr

Model: Pancreatic beta cell differentiation during regeneration enabled by folinic acid metabolism and folr Drer